MNXR179739: alpha-1,3-mannosyltransferase

Reaction: dolichyl phosphate + G10595 = G00006 + dolichyl beta-D-mannosyl phosphate
Not balanced or not checked.
EC numbers: 2.4.1.-

The same reaction in each source database:
- ModelSEED rxn31303 (alpha-1,3-mannosyltransferase; R_R06258_c): Dolichyl phosphate D-mannose + G00006 = Dolichyl phosphate + G10595
